Organism: Mus musculus

Receptors in cell-cell communication lists:
- Prlr (Prolactin receptor): listed by CellTalkDB; PMID 28245452

Ligand: Prl7b1
Protein name: Prolactin-7B1